Organism: Mus musculus
Source: CORUM 5.0

Subunits:
- Tlr7
- Unc93b1

Complex: Tlr7-Unc93b1 complex